A drug

Properties
Formula: C17H26ClN3O3. HCl
Exact mass: 391.1429
Mol weight: 392.32

Efficacy
Anti-emetic, Serotonin 5-HT3 receptor antagonist

Pathways of the targets
Serotonergic synapse (hsa04726)

Class
Gastrointestinal agent
DG01489  5-HT3-receptor antagonist
DG01762  Antiemetic
DG01783  Benzamide type antiemetic

This drug is Batanopride hydrochloride (USAN).
KEGG drug D03060

Classification
Drug groups > Gastrointestinal agent > DG01489  5-HT3-receptor antagonist
Drug groups > Gastrointestinal agent > DG01762  Antiemetic > DG01783  Benzamide type antiemetic
Target-based classification of drugs > Ion channels > Ligand-gated ion channels > Serotonin > HTR3

Cross-references
CAS: 102670-59-7
PubChem: 17397215
LigandBox: D03060
